Drug: Nelatimotide trifluoroacetate (JAN)
KEGG drug D11060

Properties
Formula: C106H153N27O28S4. (C2HF3O2)x
Type: Modified peptide

Efficacy
Antineoplastic

Targets
WT1 (WT33)

Pathways of the targets
Transcriptional misregulation in cancer (hsa05202)

Cross-references
PubChem: 363669773
